Ubiquinone biosynthesis in Colwellia psychrerythraea (strain 34H / ATCC BAA-681) (Vibrio psychroerythus)

Class: Cofactor biosynthesis

Member: 4-hydroxybenzoate octaprenyltransferase, gene ubiA (CPS_0126), UniProt Q48AL9, EC 2.5.1.39
  all-trans-octaprenyl diphosphate + 4-hydroxybenzoate = 4-hydroxy-3-(all-trans-octaprenyl)benzoate + diphosphate [RHEA:27782]
  Cofactors: Mg(2+)
  Location: Cell inner membrane; Multi-pass membrane protein
  Function: Catalyzes the prenylation of para-hydroxybenzoate (PHB) with an all-trans polyprenyl group. Mediates the second step in the final reaction sequence of ubiquinone-8 (UQ-8) biosynthesis, which is the condensation of the polyisoprenoid side chain with PHB, generating the first membrane-bound Q intermediate 3-octaprenyl-4-hydroxybenzoate.
  Evidence for the pathway: by sequence model
Member: Probable chorismate pyruvate-lyase, gene ubiC (CPS_0125), UniProt Q48AM0, EC 4.1.3.40
  chorismate = 4-hydroxybenzoate + pyruvate [RHEA:16505]
  Location: Cytoplasm
  Evidence for the pathway: by sequence model
Member: 3-octaprenyl-4-hydroxybenzoate carboxy-lyase, gene ubiD (CPS_0177), UniProt Q48AG8, EC 4.1.1.98
  a 4-hydroxy-3-(all-trans-polyprenyl)benzoate + H(+) = a 2-(all-trans-polyprenyl)phenol + CO2 [RHEA:41680]
  Cofactors: prenylated FMN, Mn(2+)
  Location: Cell membrane; Peripheral membrane protein
  Evidence for the pathway: by sequence model
Member: Ubiquinone biosynthesis O-methyltransferase, gene ubiG (CPS_2330), UniProt Q482G8, EC 2.1.1.222, 2.1.1.64
  a 3-demethylubiquinol + S-adenosyl-L-methionine = a ubiquinol + S-adenosyl-L-homocysteine + H(+) [RHEA:44380]
  a 3-(all-trans-polyprenyl)benzene-1,2-diol + S-adenosyl-L-methionine = a 2-methoxy-6-(all-trans-polyprenyl)phenol + S-adenosyl-L-homocysteine + H(+) [RHEA:31411]
  Function: O-methyltransferase that catalyzes the 2 O-methylation steps in the ubiquinone biosynthetic pathway.
  Evidence for the pathway: by sequence model
